Fructose and Mantose in Faecalibacterium prausnitzii
Subsystem of OptFlux repository model iFap484, a genome-scale metabolic model of Faecalibacterium prausnitzii. It holds 5 reactions and 11 genes.

1. hexokinase (D-fructose:ATP), EC 2.7.1.1, 2.7.1.4
   ATP_C10H16N5O13P3 + D-Fructose_C6H12O6 → ADP_C10H15N5O10P2 + H+ + D-Fructose 6-phosphate_C6H13O9P  (cytosol)
   Genes: FAEPRAA2165_02768

2. D-mannose transport via PEP:Pyr PTS (periplasm)
   Phosphoenolpyruvate_C3H5O6P [cytosol] + D-Mannose_C6H12O6 [extraorganism] → Pyruvate_C3H4O3 [cytosol] + D-Mannose 6-phosphate_C6H13O9P [cytosol]
   Genes: FAEPRAA2165_01771 and FAEPRAA2165_03521 and FAEPRAA2165_01769 and FAEPRAA2165_03527 and FAEPRAA2165_01768 and FAEPRAA2165_03526 and FAEPRAA2165_01767 and FAEPRAA2165_03525

3. Fructose transport via PEP:Pyr PTS (f6p generating) (periplasm)
   Phosphoenolpyruvate_C3H5O6P [cytosol] + D-Fructose_C6H12O6 [extraorganism] → Pyruvate_C3H4O3 [cytosol] + D-Fructose 6-phosphate_C6H13O9P [cytosol]
   Genes: FAEPRAA2165_01771 and FAEPRAA2165_03521 and FAEPRAA2165_01769 and FAEPRAA2165_03527 and FAEPRAA2165_01768 and FAEPRAA2165_03526 and FAEPRAA2165_01767 and FAEPRAA2165_03525

4. D-fructose transport via PEP:Pyr PTS (periplasm)
   Phosphoenolpyruvate_C3H5O6P [cytosol] + D-Fructose_C6H12O6 [extraorganism] → Pyruvate_C3H4O3 [cytosol] + D-Fructose 1-phosphate_C6H13O9P [cytosol]
   Genes: FAEPRAA2165_00736

5. fructose-1-phosphate kinase, EC 2.7.1.56
   ATP_C10H16N5O13P3 + D-Fructose 1-phosphate_C6H13O9P → ADP_C10H15N5O10P2 + H+ + D-Fructose 1,6-bisphosphate_C6H14O12P2  (cytosol)
   Genes: FAEPRAA2165_00735